# mmu-miR-19a-3p

Organism: Mus musculus
Source: miRTarBase
Content: experimentally tested microRNA to target interactions; genes are those of the organism named

Repressed targets with strong evidence (8):
- Atxn1 (ataxin 1): Western blot; PMID 18758459
- Fzd4 (frizzled class receptor 4): Luciferase reporter assay, qRT-PCR, Western blot; PMID 26417068
- Gja3 (gap junction protein, alpha 3): Luciferase reporter assay; PMID 23271053
- Lrp6 (low density lipoprotein receptor-related protein 6): Luciferase reporter assay, qRT-PCR, Western blot; PMID 26417068
- Pik3ca (phosphatidylinositol-4,5-bisphosphate 3-kinase catalytic subunit alpha): Luciferase reporter assay, Western blotting, Microarray, qRT-PCR, Immunofluorescence (site CCGAUUGCAUAGGAAUUGCACAA); PMID 34607973
- Pten (phosphatase and tensin homolog): Immunohistochemistry, Luciferase reporter assay, qRT-PCR, Western blot; Luciferase reporter assay; Immunohistochemistry, Luciferase reporter assay, qRT-PCR, Western blot, rna-seq; PMID 24068984, 23271053, 26111969, 31920986; Luciferase reporter assay, qRT-PCR, Western blot; PMID 26111969
- Tnf (tumor necrosis factor): Immunohistochemistry, Luciferase reporter assay, qRT-PCR, Western blot (site CCTCTATTTATATTTGCACTTA); PMID 23795660
- Zfpm2 (zinc finger protein, multitype 2): Luciferase reporter assay, qRT-PCR, Western blot (site GUGUAGCACAUAUGGUUUGCACU); PMID 22267003

Weak evidence from HITS-CLIP, PMID 21258322 (1):
Map3k12

Weak evidence from HITS-CLIP, PMID 23142080 (3):
Fgfr1op2, Timp2, Vcf1

Weak evidence from HITS-CLIP, PMID 25083871 (17):
Slc35f1 Rnf11 Tmem25 Snx27 Kdm2a Nat8f4 Ilf3 Acadm Snap25 Ubap2l Sack1d Tet2 Ttc39b Nat8f2 Nhsl1 Chrnd Atp10a
